Pathway figure: Hypoxia promoting atrial fibrosis via the ROS/JNK pathway and downstream activation of nuclear c-Jun/ATF2 phosphorylation to up-regulate the expression of fibrosis-related proteins in HL-1 cells
Paper: Role of the ROS-JNK Signaling Pathway in Hypoxia-Induced Atrial Fibrotic Responses in HL-1 Cardiomyocytes. Chin-Feng Tsai, et al. Int J Mol Sci. 2021 Mar;22(6):3249. PMC8004875, F7
Candidate Homo sapiens genes, from OCR of the figure and alias matching: MAP2K4, ITLN1, ATF2, HIF1A

Caption: Schematic diagram of hypoxia promoting atrial fibrosis via the ROS/JNK pathway and downstream activation of nuclear c-Jun/ATF2 phosphorylation to up-regulate the expression of fibrosis-related proteins in HL-1 cells.
